Organism: Paracidovorax citrulli (strain AAC00-1) (Acidovorax citrulli)

Sub-pathway: chorismate from D-erythrose 4-phosphate and phosphoenolpyruvate
Step 4 of 7: Shikimate dehydrogenase (NADP(+)), gene aroE (Aave_0841), UniProt A1TKF1, EC 1.1.1.25
  shikimate + NADP(+) = 3-dehydroshikimate + NADPH + H(+) [RHEA:17737]
  Function: Involved in the biosynthesis of the chorismate, which leads to the biosynthesis of aromatic amino acids. Catalyzes the reversible NADPH linked reduction of 3-dehydroshikimate (DHSA) to yield shikimate (SA).
  Evidence for the pathway: by sequence model
Step 5 of 7: Shikimate kinase, gene aroK (Aave_1002), UniProt A1TKW2, EC 2.7.1.71
  shikimate + ATP = 3-phosphoshikimate + ADP + H(+) [RHEA:13121]
  Cofactors: Mg(2+)
  Location: Cytoplasm
  Evidence for the pathway: by sequence model
Step 7 of 7: Chorismate synthase, gene aroC (Aave_2995), UniProt A1TRH4, EC 4.2.3.5
  5-O-(1-carboxyvinyl)-3-phosphoshikimate = chorismate + phosphate [RHEA:21020]
  Cofactors: FMNH2
  Function: Catalyzes the anti-1,4-elimination of the C-3 phosphate and the C-6 proR hydrogen from 5-enolpyruvylshikimate-3-phosphate (EPSP) to yield chorismate, which is the branch point compound that serves as the starting substrate for the three terminal pathways of aromatic amino acid biosynthesis. This reaction introduces a second double bond into the aromatic ring system.
  Evidence for the pathway: by sequence model

Pathway: chorismate biosynthesis (metabolic intermediate biosynthesis) in Paracidovorax citrulli (strain AAC00-1) (Acidovorax citrulli).
